C3P1 (Homo sapiens): relations recorded in Comparative Toxicogenomics Database

C3P1 is affected by Aflatoxin B2 alpha [PMID 30157460]; Lasiocarpine [PMID 32234424]; N,N-diethyl-m-toluamide [PMID 28991164]; N-Nitrosopyrrolidine [PMID 32234424]; O-methyleugenol [PMID 32234424]; aflatoxin B1 [PMID 27153756, 32234424]; benzo[a]pyrene [PMID 27901495, 30157460, 32234424]; benzo[e]pyrene [PMID 30157460]; fipronil [PMID 28991164]; methapyrilene [PMID 30157460]; paracetamol [PMID 21420995]; sodium arsenite [PMID 29301061]; valproic acid [PMID 29154799].